Published model iJS747: TCA cycle
Organism: Geobacter sulfurreducens PCA
2 reactions and 4 genes.
The model file names no subsystems; reactions are grouped by the subsystem or pathway that their identifiers have in BiGG, VMH, KEGG or MetaCyc, so a group may be only a fragment of its pathway.

1. succinate dehydrogenase (menaquinone 7) (FRD5), EC 1.3.99.1
   mqn7 + succ ⇌ fum + mql7  (cytoplasm)
   Genes: GSU1178 and GSU1177 and GSU1176

2. pyruvate carboxylase (PC), EC 6.4.1.1
   atp + hco3 + pyr → adp + h + oaa + pi  (cytoplasm)
   Genes: GSU2428